OTUD7A: pathway-derived functional interactions
Reactome functional interaction network. Organism: Homo sapiens.

- OTUD7A acts on [catalysis] RPS27A, UBA52, UBB, UBC.